Curated chemical-gene interactions, Comparative Toxicogenomics Database
Organism: Homo sapiens

The compound results in increased expression of mRNA:
- NRF1 (PMID 33352482)

Interactions in context:
- the compound binds to and results in increased activity of AHR protein (PMID 23436777)
- [cyprodinil co-treated with the compound co-treated with pyrimethanil] promotes the reaction [[APP gene mutant form results in increased expression of APP protein modified form] which results in increased expression of AIF1 protein] (PMID 31939705)
- [APP gene mutant form results in increased expression of APP protein modified form] which results in increased susceptibility to the compound (PMID 31939705, 31939705)
- APP protein modified form results in increased susceptibility to [cyprodinil co-treated with the compound co-treated with pyrimethanil] (PMID 31939705)
- [cyprodinil co-treated with the compound co-treated with pyrimethanil] promotes the reaction [[APP gene mutant form results in increased expression of APP protein modified form] which results in increased expression of GFAP protein] (PMID 31939705, 31939705)
- [cyprodinil co-treated with the compound co-treated with pyrimethanil] promotes the reaction [[APP gene mutant form results in increased expression of APP protein modified form] which results in increased expression of IL1B protein] (PMID 31939705, 31939705)
- [cyprodinil co-treated with the compound co-treated with pyrimethanil] promotes the reaction [[APP gene mutant form results in increased expression of APP protein modified form] which results in increased expression of IL6 protein] (PMID 31939705, 31939705)
- the compound inhibits the reaction [SLC5A5 protein results in increased uptake of Iodides] (PMID 32065294)

Effects on cell and tissue processes:
- the compound results in decreased cell population proliferation, in Prostate, Cell Line, Tumor (PMID 23436777)
- the compound results in decreased cell population proliferation, in MCF-7 Cells (PMID 23436777)
- the compound results in decreased cell population proliferation, in Breast, Cell Line, Tumor (PMID 23436777)
- [cyprodinil co-treated with the compound co-treated with pyrimethanil] promotes the reaction [[APP gene mutant form results in increased expression of APP protein modified form] which results in increased negative regulation of cell population proliferation], in CA3 Region, Hippocampal, Microglia (PMID 31939705)
- [APP protein modified form results in increased susceptibility to [cyprodinil co-treated with the compound co-treated with pyrimethanil]] which results in increased positive regulation of amyloid fibril formation, in Cell-Free System (PMID 31939705)
- [cyprodinil co-treated with the compound co-treated with pyrimethanil] promotes the reaction [[APP gene mutant form results in increased expression of APP protein modified form] which results in increased positive regulation of amyloid fibril formation], in Neocortex (PMID 31939705)
- [cyprodinil co-treated with the compound co-treated with pyrimethanil] promotes the reaction [[APP gene mutant form results in increased expression of APP protein modified form] which results in increased positive regulation of amyloid fibril formation], in CA1 Region, Hippocampal (PMID 31939705)
- [cyprodinil co-treated with the compound co-treated with pyrimethanil] results in increased positive regulation of amyloid fibril formation, in Cell-Free System (PMID 31939705)
- [APP gene mutant form results in increased expression of APP protein modified form] inhibits the reaction [[cyprodinil co-treated with the compound co-treated with pyrimethanil] results in increased positive regulation of cell population proliferation], in CA3 Region, Hippocampal, Neurons (PMID 31939705)
- [cyprodinil co-treated with the compound co-treated with pyrimethanil] promotes the reaction [[APP gene mutant form results in increased expression of APP protein modified form] which results in increased positive regulation of cell size], in Dentate Gyrus, Astrocytes (PMID 31939705)
- [cyprodinil co-treated with the compound co-treated with pyrimethanil] promotes the reaction [[APP gene mutant form results in increased expression of APP protein modified form] which results in increased positive regulation of cell size], in CA1 Region, Hippocampal, Astrocytes (PMID 31939705)
- the compound inhibits the reaction [[SLC5A5 protein results in increased positive regulation of iodide transport] which results in increased uptake of Iodides], in HEK293 Cells (PMID 32065294)
- [cyprodinil co-treated with the compound co-treated with pyrimethanil] promotes the reaction [[APP gene mutant form results in increased expression of APP protein modified form] which results in increased positive regulation of microglial cell activation], in Dentate Gyrus, Microglia (PMID 31939705)
- [cyprodinil co-treated with the compound co-treated with pyrimethanil] promotes the reaction [[APP gene mutant form results in increased expression of APP protein modified form] which results in increased positive regulation of microglial cell activation], in CA2 Region, Hippocampal, Microglia (PMID 31939705)
- [cyprodinil co-treated with the compound co-treated with pyrimethanil] promotes the reaction [[APP gene mutant form results in increased expression of APP protein modified form] which results in increased positive regulation of microglial cell activation], in CA3 Region, Hippocampal, Microglia (PMID 31939705)

Compound: mepanipyrim (MeSH C104083)
